Reaction: D-glucuronate (MNXM1105765) + Hyaluronan degradation product 1 (MNXM11834) = Hyaluronan (MNXM731992) + H2O (WATER)
Not balanced or not checked.

The same reaction in each source database:
- BiGG: D-Glucuronate + Hyaluronan degradation product 1 = H2O H2O + Hyaluronan

Names: Beta-glucuronidase, lysosomal

Source identifiers: BiGG GLCAASE8ly
MetaNetX MNXR100162
